Caption: Simplified overview of the main fermentation routes with glucose as carbon source adapted from Skory and Ibrahim (). The numbers indicate key enzymes in this pathway: 1, pyruvate decarboxylase (PDC); 2, alcohol dehydrogenase (ADH); 3, lactate dehydrogenase (LDH); 4, pyruvate carboxylase (PYC); 5, malate dehydrogenase (MDH); 6, fumarase (FUM)
Paper: Metabolic engineering of Rhizopus oryzae for the production of platform chemicals. Bas J. Meussen, et al. Appl Microbiol Biotechnol. 2012 May;94(4):875-886. PMC3339055, F1
Pathway figure: Simplified overview of the main fermentation routes with glucose as carbon source adapted from Skory and Ibrahim ()
